# (Gal)5 (GalNAc)3 (GlcNAc)4 (LFuc)3
KEGG glycan G02178

[Properties]
* Mass: 2689.5
* Composition: (Gal)5 (GalNAc)3 (GlcNAc)4 (LFuc)3

[Cross-references]
* CCSD
* GlyTouCan: G44463UK
* JCGGDB: JCGG-STR009253
